BRCA2 (Homo sapiens): relations recorded in PhosphoSitePlus

BRCA2 has its phosphorylation controlled by CDK1 [PMID 15800615, 17515903, 18593900, 21565612, 21712546, 24835992 and 3 more]; CDK2 [PMID 24448238, 24835992, 25159151]; PLK1 [PMID 12815053, 24448238, 32286328].